An Integrative Transcriptomic Analysis for Identifying Novel Target Genes Corresponding to Severity Spectrum in Spinal Muscular Atrophy
An Integrative Transcriptomic Analysis for Identifying Novel Target Genes Corresponding to Severity Spectrum in Spinal Muscular Atrophy. Chung-Wei Yang, et al. PLoS One. 2016;11(6):e0157426. PMC4917114, Fig 7

The hub gene TNFα is presented as the initial point of 3 pathways: TNFα-Bmp4-Serpine1-Gata6 in red color (a pathway in neural and cardiac development), TNFα-Ptgs2-Bcl2 in green color (a pathway in skeletal development), and TNFα-IL6-Cntn1 in yellow color (a pathway in nervous system development). Green arrow, activation; straight line with red bar, inhibition. SI/C, SMA I vs. Control; SI/SIII, SMA I vs. SMA III.

Automatic matches of the figure's words to Homo sapiens gene names (unchecked): BCL2, CNTN1, IL6, GATA6, SERPINE1, PTGS2, BMP4
